Model showing how altered cytoarchitecture and diminished scaffolding function of keratin networks could lead to up-regulation of the Erk1/2 pathway in plectin-deficient keratinocytes
Plectin-controlled keratin cytoarchitecture affects MAP kinases involved in cellular stress response and migration. Selma Osmanagic-Myers, et al. J Cell Biol. 2006 Aug 14;174(4):557-568. PMC2064261, F8

Model showing how altered cytoarchitecture and diminished scaffolding function of keratin networks could lead to up-regulation of the Erk1/2 pathway in plectin-deficient keratinocytes. The scheme depicts plectin as a cytoskeletal sequestering platform for RACK1 (WT). Absence of its scaffolding partner (KO) leads to accumulation of RACK1 (and possibly other plectin-binding regulatory proteins, e.g., the nonreceptor protein kinase Fer) at the cell periphery. As a consequence (direct or indirect), membrane-associated PKCδ and c-Src activities become activated, leading to higher activation of Erk1/2 and cell migration.

Candidate Homo sapiens genes, from OCR of the figure and alias matching: PRKCE, PRKCQ, PRKCD, MAPK1, RACK1, PRKCI, PRKCG, SRC, PRKCZ, PRKD3, PRKCH, PRKCB, PRKCA
